Cnfn (MGI:MGI:1919633)
Organism: Mus musculus
Type: Gene Ontology causal activity model

Annotated activities:
- Cnfn has no recorded molecular function [GO_REF:0000015]
- Cnfn has no recorded biological process [GO_REF:0000015]
Other statements:
- Cnfn (located in cornified envelope) [PMID 15147942]